VEGFR inhibition leading to Keratinocyte differentiation-associate Hand-foot skin reaction
Adverse outcome pathway 531, AOP-Wiki. Short name: VEGFR inhibition induced Hand-foot skin reaction

Abstract:
Drug-induced skin toxicity or cutaneous adverse drug reactions (CADRs) refer to the various clinical manifestations affecting the skin, mucosae, and adnexa that are induced by medications. These reactions encompass a range of symptoms resulting from drug exposure. The molecular mechanisms underlying these CADRs include hyper-proliferation, hyper-differentiation, epithelial-mesenchymal transition (EMT), and cell death of Keratinocytes. However, a universal mechanism for CADRs is not currently available.
Among the drugs causing cutaneous toxicity, small molecule kinase inhibitors (SMKIs) stand out as a distinct class. Unlike traditional cytotoxic chemotherapy, SMKIs exhibit specific anti-cancer effects while reducing the incidence of side effects. Nonetheless, SMKIs are associated with unique toxicities, especially cutaneous toxicity. Notably, skin adverse reactions are most frequently observed in patients treated with VEGFR inhibitors such as Sorafenib and Sunitinib, impacting both treatment efficacy and patient quality of life.
Drawing from previous research, a specific adverse outcome pathway (AOP) has been identified, potentially mediated by vascular endothelial growth factor receptor (VEGFR), likely offering insights into specific molecular mechanisms contributing to skin toxicity. In this AOP, the Molecular Initiating Event (MIE) is "VEGFR Inhibition," triggering six Key Events (KEs): " The release of s-HBEGF from HUVECs," "s-HBEGF-binding with EGFR," " Phosphorylation of JNK2," "Activates SIRT1 ser27 phosphorylation," "Keratinocyte hyper-differentiation," and "Hyper-keratosis."Ultimately, this pathway culminates in the Adverse Outcome (AO) of Hand-Foot Skin Reaction.

No key events are listed yet.

Background:
Vascular endothelial growth factor receptor (VEGFR), a member of the protein tyrosine kinases (PTK) receptor family, is a key signal receptor for angiogenesis and has become one of the most effective targets for anti-tumor therapy [1]. When compared to antibodies targeting VEGF or VEGFR, the VEGFR tyrosine kinase inhibitors (VEGFR TKIs) have the advantage of oral availability, which is considered as a major convenience benefit for patients nowadays [2]. Currently, the US Food and Drug Administration (FDA) has approved several VEGFR TKIs, including sorafenib, sunitinib, pazopanib, vandetanib, axitinib, regorafenib, cabozantinib, nintedanib and lenvatinib. However, the inhibition of VEGFR is usually associated with some toxicities. There are some examples, including mechanism and clinical outcomes, related to the toxicities of VEGFR inhibitors.
- Cardiovascular toxicity: The use of VEGFR TKIs significantly increases the risk of developing cardiovascular toxicities, such as hypertension, bleeding, and cardiac dysfunction. It has also been reported that selective targeting of CCN2 for autophagic degradation in cardiomyocytes results in sunitinib-stimulated cardiomyocyte apoptosis and cardiotoxicity [3,4,5].
- Hepatotoxicity: Although, a meta-analysis of randomized controlled trials which was conducted to determine the relative risk of hepatotoxicity with VEGFR TKIs showed that the incidence of hepatic failure with VEGFR TKIs was 0.8%. The potential for serious hepatotoxicity with several VEGFR TKIs is believed to be high enough to require a boxed label warning by FDA [6]. Mechanistically, regorafenib-induced liver injury is due to the inhibition of EphA2 Ser897 phosphorylation and the ubiquitination of p53 by altering the intracellular localization of mouse double minute 2 (MDM2) by affecting the extracellular signal-regulated kinase (ERK)/MDM2 axis [7].
- Cutaneous toxicity: The number of VEGFR TKIs used as an anti-cancer agent is rapidly increasing, but cutaneous adverse events are among the most frequently observed in patients receiving VEGFR TKIs. Common cutaneous adverse reactions caused by VEGFR TKIs are HFSR, Rash, Skin discoloration and Dry skin [8]. In VEGFR TKIs-induced cutaneous toxicity, vandetanib is able to upregulate levels of apoptosis-related proteins in keratinocytes, downregulates mitochondrial membrane potential, increases mitochondrial ROS production and promotes DNA damage in keratinocytes. Vandetanib can also activate adaptive autophagy [9].
One of the most common cutaneous toxicities associated with VEGFR TKIs is HFSR. Here are some details.
- Clinical Presentation and treatment: HFSR is typically characterized by dysesthesia, paresthesia, erythema, and hyperkeratosis affecting the palms and soles. These symptoms have a serious impact on the lives of patients, severely limiting their ability to perform activities of daily living and causing an enormous financial burden, which in turn leads to a reduced quality of life. However, there is a little high-quality evidence to support specific reactive treatments for HFSR induced by VRGFR TKIs..Best therapeutic management remains uncertain [10,11,12].
- Prevalence: A meta-analysis and review investigative the phase II or III trials of anti-VEGFR TKIs between 2000 and 2013 involving ≥ 50 patients in PubMed. It demonstrated that all grades rash, HFSR and pruritus were associated with VEGFR TKIs. Vandetanib had the highest incidence of rash (41%), while sorafenib was most frequently associated with HFSR (37%) and pruritus (14%) [13]. Another systematic review and meta-analysis also suggested that the use of VEGFR TKIs increased the risk of all-grade HFSR and high-grade (≥grade 3) HFSR.
- Mechanism: Luo found that s-HBEGF released from vascular endothelial cells activates the epidermal growth factor receptor (EGFR) on keratinocytes and promotes the phosphorylation of c-Jun N-terminal kinase 2 (JNK2), which stabilizes sirtuin 1 (SIRT1), an essential keratinization inducer, and ultimately leading to HFSR. However, it is not clear whether this mechanism of sorafenib is applicable to other VEGFR TKIs [15].
Therefore, influenced by the pathway that sorafenib acts on the keratinocyte mechanism by affecting the release of HBEGF from vascular endothelial cells, this AOP aims to explore the pathway that is broadly applicable to the VEGFR TKIs induced HFSR. This identification of AOP may improve the understanding of cutaneous adverse drug reactions, which can not only explain the high incidence of HFSR associated with anticancer drugs, but also open a new insight into the vascular endothelial cell-keratinocyte axis. It is also a source of new treatment for a range of cutaneous toxicity adverse outcomes such as HFSR.

Known modulating factors:
Modulating Factor (MF) | Influence or Outcome | KER(s) involved
| |

References:
[1] Cheng K, Liu CF, Rao GW. Anti-angiogenic Agents: A Review on Vascular Endothelial Growth Factor Receptor-2 (VEGFR-2) Inhibitors. Curr Med Chem. 2021;28(13):2540-2564.
[2] Eskens FA, Verweij J. The clinical toxicity profile of vascular endothelial growth factor (VEGF) and vascular endothelial growth factor receptor (VEGFR) targeting angiogenesis inhibitors; a review. Eur J Cancer. 2006 Dec;42(18):3127-39.
[3] Li J, Gu J. Cardiovascular Toxicities with Vascular Endothelial Growth Factor Receptor Tyrosine Kinase Inhibitors in Cancer Patients: A Meta-Analysis of 77 Randomized Controlled Trials. Clin Drug Investig. 2018 Dec;38(12):1109-1123.
[4] Jiang L, Ping L, Yan H, et, al. Cardiovascular toxicity induced by anti-VEGF/VEGFR agents: a special focus on definitions, diagnoses, mechanisms and management. Expert Opin Drug Metab Toxicol. 2020 Sep;16(9):823-835.
[5] Xu Z, Jin Y, Gao Z, Zeng Y, et, al. Autophagic degradation of CCN2 (cellular communication network factor 2) causes cardiotoxicity of sunitinib. Autophagy. 2022 May;18(5):1152-1173.
[6] Ghatalia P, Je Y, Mouallem NE, et al. Hepatotoxicity with vascular endothelial growth factor receptor tyrosine kinase inhibitors: A meta-analysis of randomized clinical trials. Crit Rev Oncol Hematol. 2015 Mar;93(3):257-76.
[7] Yan H, Wu W, Hu Y, et, al. Regorafenib inhibits EphA2 phosphorylation and leads to liver damage via the ERK/MDM2/p53 axis. Nat Commun. 2023 May 13;14(1):2756.
[8] Du J, Yan H, Xu Z, et al. Cutaneous toxicity of FDA-approved small-molecule kinase inhibitors. Expert Opin Drug Metab Toxicol. 2021 Nov;17(11):1311-1325.
[9] Jin Y, Chen X, Gao Z, et al. Bisdemethoxycurcumin alleviates vandetanib-induced cutaneous toxicity in vivo and in vitro through autophagy activation. Biomed Pharmacother. 2021 Dec; 144:112297.
[10] Chanprapaph K, Rutnin S, Vachiramon V. Multikinase Inhibitor-Induced Hand-Foot Skin Reaction: A Review of Clinical Presentation, Pathogenesis, and Management. Am J Clin Dermatol. 2016 Aug;17(4):387-402.
[11] Wang S, Yang Z, Wang Z. Are VEGFR-TKIs effective or safe for patients with advanced non-small cell lung cancer? Oncotarget. 2015 Jul 20;6(20):18206-23.
[12] Shou L, Chen J, Shao T, et al. Clinical characteristics, treatment outcomes, and prognosis in patients with MKIs-associated hand-foot skin reaction: a retrospective study. Support Care Cancer. 2023 Jun 5;31(7):375.
[13] Massey PR, Okman JS, Wilkerson J, et al. Tyrosine kinase inhibitors directed against the vascular endothelial growth factor receptor (VEGFR) have distinct cutaneous toxicity profiles: a meta-analysis and review of the literature. Support Care Cancer. 2015 Jun;23(6):1827-35.
[14] Li J, Gu J. Hand-foot skin reaction with vascular endothelial growth factor receptor tyrosine kinase inhibitors in cancer patients: A systematic review and meta-analysis. Crit Rev Oncol Hematol. 2017 Nov;119: 50-58.
[15] Luo P, Yan H, Chen X, et al. s-HBEGF/SIRT1 circuit-dictated crosstalk between vascular endothelial cells and keratinocytes mediates sorafenib-induced hand-foot skin reaction that can be reversed by nicotinamide. Cell Res. 2020 Sep;30(9):779-793.